Pathway figure: Hippo-YAP pathway in various cardiovascular diseases: Focusing on the inflammatory response
Paper: The Hippo-YAP pathway in various cardiovascular diseases: Focusing on the inflammatory response. Ancheng Zheng, et al. Front Immunol. 2022;13:971416. PMC9433876, F4
Candidate Homo sapiens genes, from OCR of the figure and alias matching: MST1, LATS1, TRAF6, TRIOBP, BACH1

Caption: The role of Hippo-YAP pathway regulating inflammation response during atherosclerosis. Disturbed flow promotes YAP nuclear translocation and activates the JNK signaling without affecting the Hippo kinases, thereby accelerates monocyte-endothelial cell adhesion and pro-inflammatory cytokines production to increase the formation of atherosclerotic lesion. Several upstream regulators such as JCAD, BACH1, Integrin β3 and c-Abl affect endothelial inflammation and atherosclerosis through interacting with YAP. Moreover, statins exert anti-atherosclerosis function partly through YAP. In bone marrow derived macrophage, YAP undergoes TRAF6-dependent ubiquitination and translocate into nucleus in response to IL-1β. Macrophage-specific overexpression of YAP promotes macrophage accumulation and pro-inflammatory cytokines production, thereby aggravates atherosclerosis. BACH1, BTB domain and CNC homolog 1; Gα13, guanine nucleotide-binding protein subunit alpha 13; JCAD, junctional cadherin 5 associated; TRIOBP, TRIO and F-actin binding protein; TRAF6, TNF Receptor Associated Factor 6.
